delta(6)-protoilludene biosynthetic gene cluster (FunBGCs FBGC00457)

Organism: Cyclocybe aegerita AAE3_06595
Core enzymes: TC (Class1)

Genes, in cluster order
- agr6 (QGA30882.2; 677 aa, +): terpene synthase Agr6

References: PMID 32233445, doi:10.1021/acschembio.0c00155